Compound: 2,5-Dimethoxy-4-isopropylthiophenethylamine
KEGG compound C22735
Also called: 2C-T-4

Properties:
- Formula: C13H21NO2S
- Exact mass: 255.1293
- Mol weight: 255.38

Classification:
- Narcotics and psychotropics in Japan [br08308.html] > Narcotics by Cabinet Order Article 1 (163 substances)

Cross-references:
- CAS: 207740-25-8
- PubChem: 497620090
